One subsystem of Flahaut2013 - Genome-scale metabolic model of L.lactis (MG1363) (BioModels MODEL1310300000), a genome-scale metabolic model of Lactococcus lactis: 2 reactions and 2 genes.

1. phosphoserine transaminase, EC 2.6.1.52
   3_Phosphohydroxypyruvate + L_Glutamate → 2_Oxoglutarate + O Phospho L serine  (cytoplasm)
   Genes: llmg_0565

2. phosphoserine phosphatase L serine, EC 3.1.3.3
   H2O + O Phospho L serine → Phosphate + L_Serine  (cytoplasm)
   Genes: llmg_0567

Genes: llmg_0565, llmg_0567

Subsystem: Glycine and Serine Metabolism